An enzyme

## Reaction
(1) 4-amino-4-deoxy-alpha-L-arabinopyranosyl ditrans,octacis-undecaprenyl phosphate + alpha-Kdo-(2->4)-alpha-Kdo-(2->6)-lipid A = alpha-Kdo-(2->4)-alpha-Kdo-(2->6)-[4-P-L-Ara4N]-lipid A + ditrans,octacis-undecaprenyl phosphate
(2) 4-amino-4-deoxy-alpha-L-arabinopyranosyl ditrans,octacis-undecaprenyl phosphate + lipid IVA = lipid IIA + ditrans,octacis-undecaprenyl phosphate
(3) 4-amino-4-deoxy-alpha-L-arabinopyranosyl ditrans,octacis-undecaprenyl phosphate + alpha-Kdo-(2->4)-alpha-Kdo-(2->6)-lipid IVA = 4'-alpha-L-Ara4N-alpha-Kdo-(2->4)-alpha-Kdo-(2->6)-lipid IVA + ditrans,octacis-undecaprenyl phosphate

## Reactions in KEGG
Undecaprenyl phosphate alpha-L-Ara4N + Lipid IVB <=> Lipid IIB + di-trans,poly-cis-Undecaprenyl phosphate (R12207)
KDO2-lipid A + Undecaprenyl phosphate alpha-L-Ara4N <=> alpha-Kdo-(2->4)-alpha-Kdo-(2->6)-[4-P-L-Ara4N]-lipid A + di-trans,poly-cis-Undecaprenyl phosphate (R09781)
Undecaprenyl phosphate alpha-L-Ara4N + 2,3,2'3'-Tetrakis(3-hydroxytetradecanoyl)-D-glucosaminyl-1,6-beta-D-glucosamine 1,4'-bisphosphate <=> Lipid IIA + di-trans,poly-cis-Undecaprenyl phosphate (R09773)
Undecaprenyl phosphate alpha-L-Ara4N + KDO2-lipid IVA <=> alpha-Kdo-(2->4)-alpha-Kdo-(2->6)-[4-P-L-Ara4N]-lipid IVA + di-trans,poly-cis-Undecaprenyl phosphate (R09774)

## Substrates
4-amino-4-deoxy-alpha-L-arabinopyranosyl ditrans,octacis-undecaprenyl phosphate; alpha-Kdo-(2->4)-alpha-Kdo-(2->6)-lipid A; lipid IVA; alpha-Kdo-(2->4)-alpha-Kdo-(2->6)-lipid IVA

## Products
alpha-Kdo-(2->4)-alpha-Kdo-(2->6)-[4-P-L-Ara4N]-lipid A; ditrans,octacis-undecaprenyl phosphate; lipid IIA; 4'-alpha-L-Ara4N-alpha-Kdo-(2->4)-alpha-Kdo-(2->6)-lipid IVA

## Pathways
Lipopolysaccharide biosynthesis (map00540)

This enzyme is lipid IVA 4-amino-4-deoxy-L-arabinosyltransferase.
EC 2.4.2.43
Class: Transferases > Glycosyltransferases > Pentosyltransferases
Systematic name: 4-amino-4-deoxy-alpha-L-arabinopyranosyl ditrans,octacis-undecaprenyl-phosphate:lipid IVA 4-amino-4-deoxy-L-arabinopyranosyltransferase
Also called: undecaprenyl phosphate-alpha-L-Ara4N transferase; 4-amino-4-deoxy-L-arabinose lipid A transferase; polymyxin resistance protein PmrK; arnT (gene name)

## Comment
Integral membrane protein present in the inner membrane of certain Gram negative endobacteria. In strains that do not produce 3-deoxy-D-manno-octulosonic acid (Kdo), the enzyme adds a single arabinose unit to the 1-phosphate moiety of the tetra-acylated lipid A precursor, lipid IVA. In the presence of a Kdo disaccharide, the enzyme primarily adds an arabinose unit to the 4-phosphate of lipid A molecules. The Salmonella typhimurium enzyme can add arabinose units to both positions.

## Orthologs
4-amino-4-deoxy-L-arabinose transferase (arnT, pmrK, K07264): E. coli arnT

## History
EC 2.4.2.43 created 2010, modified 2011

## References
Trent MS et al. An inner membrane enzyme in Salmonella and Escherichia coli that transfers 4-amino-4-deoxy-L-arabinose to lipid A: induction on polymyxin-resistant mutants  and role of a novel lipid-linked donor. J Biol Chem 276:43122-31 (2001) PMID:11535604
Trent MS et al. Accumulation of a polyisoprene-linked amino sugar in polymyxin-resistant Salmonella typhimurium and Escherichia coli: structural characterization and transfer to lipid A in the periplasm. J Biol Chem 276:43132-44 (2001) PMID:11535605
Zhou Z et al. Lipid A modifications in polymyxin-resistant Salmonella typhimurium: PMRA-dependent 4-amino-4-deoxy-L-arabinose, and phosphoethanolamine incorporation. J Biol Chem 276:43111-21 (2001) PMID:11535603
Bretscher LE et al. Purification and characterization of the L-Ara4N transferase protein ArnT from Salmonella typhimurium. Protein Expr Purif 46:33-9 (2006) PMID:16226890
Impellitteri NA et al. Identification of a functionally important loop in Salmonella typhimurium ArnT. Biochemistry 49:29-35 (2010) PMID:19947657
